Pathway figure: The secreted Alzheimer-related amyloid precursor protein fragment has an essential role in C. elegans
Paper: The secreted Alzheimer-related amyloid precursor protein fragment has an essential role in C. elegans. Collin Y. Ewald, et al. Prion. 2012 Nov 1;6(5):433-436. PMC3510856, F2
Text mining of the figure suggests these Caenorhabditis elegans genes: pqn-29, moa-1, moa-2

Caption: Figure 2. One model for the pathway underlying the temperature-sensitive apl-1(yn5) lethality. apl-1(yn5) mutants only produce the extracellular domain of APL-1 (APL-1EXT), which is presumably released into the extracellular space to act on distant cells. The temperature-sensitive embryonic lethality of apl-1(yn5) mutants is suppressed by the moa-1(yn38) mutation and is enhanced by the moa-2(yn39) mutation and by RNAi against pqn-29. Based on their predicted protein domains and phenotypes, we suggest that APL-1EXT (and presumably sAPL-1) binds to MOA-1/R155.2 RPTP. MOA-2/B0495.6 could facilitate endocytosis of APL-1EXT bound to its receptor for degradation by lysosomes. An increase in temperature induces a stress response in C. elegans and may upregulate PQN-29 to attenuate the apl-1(yn5)-induced lethality.
